Organism: Dechloromonas aromatica (strain RCB)

Member: tRNA-cytidine(32) 2-sulfurtransferase, gene ttcA (Daro_4143), UniProt Q477W2, EC 2.8.1.-
  cytidine(32) in tRNA + S-sulfanyl-L-cysteinyl-[cysteine desulfurase] + AH2 + ATP => 2-thiocytidine(32) in tRNA + L-cysteinyl-[cysteine desulfurase] + A + AMP + diphosphate + H(+) [RHEA:57048]
  Cofactors: Mg(2+), [4Fe-4S] cluster
  Location: Cytoplasm
  Function: Catalyzes the ATP-dependent 2-thiolation of cytidine in position 32 of tRNA, to form 2-thiocytidine (s(2)C32). The sulfur atoms are provided by the cysteine/cysteine desulfurase (IscS) system.
  Evidence for the pathway: by sequence model

Pathway: tRNA modification in Dechloromonas aromatica (strain RCB).
